Caption: Hypothetical gastrin-CCKBR signal transduction pathway. Gastrin signaling through CCKBR causes PI3 kinase activation and the production of phosphatidylinositol 4,5-trisphosphate (PIP3), which in turn increases the binding of PLC to the plasma membrane. PLC then activates PKCα through both diacylglycerol (DAG) and calcium, and PKCα, but not AKT, causes the phosphorylation of NHE3 and S6.
Paper: Gastrin Induces Sodium-Hydrogen Exchanger 3 Phosphorylation and mTOR Activation via a Phosphoinositide 3-Kinase-/Protein Kinase C-Dependent but AKT-Independent Pathway in Renal Proximal Tubule Cells Derived From a Normotensive Male Human. Tianbing Liu, et al. Endocrinology. 2013 Feb;154(2):865-875. PMC3548178, F7
Pathway figure: Hypothetical gastrin-CCKBR signal transduction pathway
